A human disease entry

Genes:
  (TPTPS) ZRS/LMBR1 (limb development membrane protein 1)

Name of this disease: Triphalangeal thumb-polysyndactyly syndrome
KEGG disease H00855
Category: Congenital malformation

Triphalangeal thumb (TPT) is a rare human hand-foot malformation characterized by a long, finger-like thumb with three phalanges. It can occur either in isolated form or in association with other defects such as triphalangeal thumb-polydactyly syndrome (TPT-PS). TPT is caused by defects in a cis-regulatory sequence ZRS, located in intron 5 of LMBR1, which is crucial for expression of sonic hedgehog (SHH) during limb development.

Classification:
  Human diseases in ICD-11 classification > 20 Developmental anomalies > Multiple developmental anomalies or syndromes > LD26  Syndromes with limb anomalies as a major feature

Comment:
  ZPA regulatory sequence (ZRS) is a 800 base pair sequence within intron 5 of LMBR1, which is nearly 1 megabase upstream of the SHH gene.

Cross-references:
  ICD-11: LD26.2
  MeSH: C536311
  OMIM: 190605

References:
  Jain V. Bilateral triphalangeal thumbs. Indian Pediatr 42:1246-7 (2005)
  Farooq M et al. Preaxial polydactyly/triphalangeal thumb is associated with changed transcription factor-binding affinity in a family with a novel point mutation in the long-range cis-regulatory element ZRS. Eur J Hum Genet 18:733-6 (2010) doi:10.1038/ejhg.2009.225
  Gosk J et al. Rare triphalangeal thumb polydactyly: a case report. J Plast Reconstr Aesthet Surg 64:e165-6 (2011) doi:10.1016/j.bjps.2011.01.011
  Kantaputra PN and Chalidapong P. Are triphalangeal thumb-polysyndactyly syndrome (TPTPS) and tibial hemimelia-polysyndactyly-triphalangeal thumb syndrome (THPTTS) identical? A father with TPTPS and his daughter with THPTTS in a Thai family.
  Sun M et al. Triphalangeal thumb-polysyndactyly syndrome and syndactyly type IV are caused by genomic duplications involving the long range, limb-specific SHH enhancer. J Med Genet 45:589-95 (2008) PMID:18417549 [TPTPS]
